MNXR103872: RE3334

Reaction: 5-oxo-12(R)-hydroxy-eicosa-8E,10E,14Z-trienoyl-CoA + O2 = 5-oxo-12(R)-hydroxy-eicosa-2E,8E,10E,14Z-tetraenoyl-CoA + H2O2
Mass and charge balanced.
Compounds:
- 5-oxo-12(R)-hydroxy-eicosa-8E,10E,14Z-trienoyl-CoA (MNXM162805; biggM:CE5348), C41H62N7O19P3S, charge -4, SMILES CCCCC/C=C\CC(O)/C=C/C=C/CCC(=O)CCCC(=O)SCCNC(=O)CCNC(=O)C(O)C(C)(C)COP(=O)([O-])OP(=O)([O-])OCC1O[C@H](N2C=NC3=C2N=CN=C3N)C(O)C1OP(=O)([O-])[O-]
- O2 (MNXM735438; chebi:15379), O2, charge 0, SMILES O=O
- 5-oxo-12(R)-hydroxy-eicosa-2E,8E,10E,14Z-tetraenoyl-CoA (MNXM163214; biggM:CE5347), C41H60N7O19P3S, charge -4, SMILES CCCC[C@@H](O)/C=C\CC/C=C/C=C/CCC(=O)C/C=C/C(=O)SCCNC(=O)CCNC(=O)C(O)C(C)(C)COP(=O)([O-])OP(=O)([O-])OCC1O[C@H](N2C=NC3=C2N=CN=C3N)C(O)C1OP(=O)([O-])[O-]
- H2O2 (MNXM732620; chebi:16240), H2O2, charge 0, SMILES [H]OO[H]

The same reaction in each source database:
- BiGG RE3334M (RE3334): Hydrogen peroxide + 5-oxo-12(R)-hydroxy-eicosa-2E,8E,10E,14Z-tetraenoyl-CoA = O2 O2 + 5-oxo-12(R)-hydroxy-eicosa-8E,10E,14Z-trienoyl-CoA
- BiGG RE3334X (RE3334): Hydrogen peroxide + 5-oxo-12(R)-hydroxy-eicosa-2E,8E,10E,14Z-tetraenoyl-CoA = O2 O2 + 5-oxo-12(R)-hydroxy-eicosa-8E,10E,14Z-trienoyl-CoA
